MTHFD1: innate immunity interactions
Curated in InnateDB. Organism: Homo sapiens.

- ADRB2 physically associates with MTHFD1 (physical association). coimmunoprecipitation, epithelial cell, embryonic kidney cell line, PMID 23798571